Functional roles, each with the reactions it catalyses.

UDP-N-acetylglucosamine 4-epimerase (EC 5.1.3.7)
  rxn00295: UDP-N-acetylglucosamine <=> UDP-N-acetyl-D-galactosamine
Arabinose 5-phosphate isomerase (EC 5.3.1.13)
  rxn01117: D-Arabinose5-phosphate <=> D-Ribulose5-phosphate
2-Keto-3-deoxy-D-manno-octulosonate-8-phosphate synthase (EC 2.5.1.55)
  rxn02331: H2O + Phosphoenolpyruvate + D-Arabinose5-phosphate => Phosphate + 3-Deoxy-D-manno-octulosonate8-phosphate
3-deoxy-D-manno-octulosonate 8-phosphate phosphatase (EC 3.1.3.45)
  rxn02404: H2O + 3-Deoxy-D-manno-octulosonate8-phosphate <=> Phosphate + KDO
3-deoxy-manno-octulosonate cytidylyltransferase (EC 2.7.7.38)
  rxn02405: CTP + KDO => PPi + CMP-KDO
Lipid IVA 3-deoxy-D-manno-octulosonic acid transferase (EC 2.4.99.12) [often with (EC 2.4.99.13) also]
  rxn03182: CMP-KDO + Lipid IV(A) => CMP + H+ + KDO-lipid IV(A)
  rxn03439: CMP-KDO + KDO-lipid IV(A) => CMP + H+ + kdo2-lipid iva
UDP-2,3-diacylglucosamine diphosphatase (EC 3.6.1.54)
  rxn03130: H2O + UDP-2,3-bis(3-hydroxytetradecanoyl)glucosamine => 2 H+ + UMP + Lipid X
Lipid-A-disaccharide synthase (EC 2.4.1.182)
  rxn03159: UDP-2,3-bis(3-hydroxytetradecanoyl)glucosamine + Lipid X <=> UDP + H+ + Lipid A disaccharide
Tetraacyldisaccharide 4'-kinase (EC 2.7.1.130)
  rxn03181: ATP + Lipid A disaccharide <=> ADP + H+ + Lipid IV(A)
UDP-3-O-[3-hydroxymyristoyl] glucosamine N-acyltransferase (EC 2.3.1.191)
  rxn06723: UDP-2,3-bis(3-hydroxytetradecanoyl)glucosamine + ACP <=> UDP-3-O-(beta-hydroxymyristoyl)-D-glucosamine + HMA
Acyl-[acyl-carrier-protein]--UDP-N-acetylglucosamine O-acyltransferase (EC 2.3.1.129)
  rxn06729: UDP-N-acetylglucosamine + H+ + HMA <=> UDP-3-O-(beta-hydroxymyristoyl)-N-acetylglucosamine + ACP
UDP-3-O-[3-hydroxymyristoyl] N-acetylglucosamine deacetylase (EC 3.5.1.108)
  rxn03146: H2O + UDP-3-O-(beta-hydroxymyristoyl)-N-acetylglucosamine <=> Acetate + UDP-3-O-(beta-hydroxymyristoyl)-D-glucosamine
Lipid A biosynthesis (KDO) 2-(lauroyl)-lipid IVA acyltransferase (EC 2.3.1.-)
  rxn06848: kdo2-lipid a + ACP <=> Lauroyl-KDO2-lipid IV(A) + Myristoyl-ACP
Lipid A biosynthesis lauroyl acyltransferase (EC 2.3.1.-)
  rxn06865: Lauroyl-KDO2-lipid IV(A) + ACP <=> kdo2-lipid iva + Dodecanoyl-ACP

Name of this SEED subsystem: KDO2-Lipid A biosynthesis
Class: Cell Wall and Capsule > Gram-Negative cell wall components